Extracellular exchange in Escherichia coli SMS-3-5
Subsystem of iEcSMS35_1347, a genome-scale metabolic model of Escherichia coli SMS-3-5. It holds 384 reactions.

Boundary reactions, extracellular space, leaves the system: L-Arabinose; Aerobactin minus Fe3; L-Arginine; Arbutin; N-Acetyl-D-glucosamine(anhydrous)N-Acetylmuramic acid; Aerobactin; Allantoin; AMP; D-Allose; L-Ascorbate; L-Asparagine; Arsenite; L-Aspartate; Glycerophosphoglycerol; Sn-Glycero-3-phospho-1-inositol; Biotin; Glycerophosphoserine; Butyrate (n-C4:0); Butanesulfonate; D-Glucose 6-phosphate; D-Galactose; Cobinamide; Beta D-Galactose; Alpha-D-Galactose 1-phosphate; D-Galactarate; Cadmium; Cys Gly; Choline; N,N'-diacetylchitobiose; Citrate; Chloramphenicol; CMP; D-Galactonate; L-Galactonate; Galactitol; D-Galacturonate; D-Glucosamine; D-Glucosamine 6-phosphate; Gamma-butyrobetaine; GDP; D-Gluconate; D-Glucarate; D-Glucuronate; Core oligosaccharide lipid A; Core oligosaccharide lipid A diphosphate; Coprogen; Coprogen unloaded (no Fe(III)); D-Glucuronate 1-phosphate; L-Glutamine; L-Glutamate; L-Carnitine; D-Carnitine; Glycine; D-Glyceraldehyde; Glycine betaine; Cytosine; Cu+; Hydrogen cyanide; Cyanate; D-Cysteine; L-Cysteine; Glycerol; (R)-Glycerate; Glycerol 2-phosphate; Glycerol 3-phosphate; Glycolate; GMP; Guanosine; Cytidine; Deoxyadenosine; DAMP; Oxidized glutathione; Decanoate (n-C10:0); DCMP; Deoxycytidine; Dodecanoate (n-C12:0); Reduced glutathione; GTP; Guanine; Hydrogen; Hydrogen peroxide; DGMP; Deoxyguanosine; Hydrogen sulfide; Dihydroxyacetone; (R)-Propane-1,2-diol; DIMP C10H12N4O7P; Deoxyinosine; Dimethyl sulfide; Hepta-acylated core oligosaccharide lipid A (E. coli); Hepta-acylated KDO(2)-lipid (A); Hexadecanoate (n-C16:0); Hexadecenoate (n-C16:1); Mercury charged 2; L-Histidine; Dimethyl sulfoxide; Dopamine; Doxorubicin; DTMP; L-Homoserine; Hexanoate (n-C6:0); DUMP; Hypoxanthine; Deoxyuridine; (S)-Propane-1,2-diol; (enterobacterial common antigen)x4 core oligosaccharide lipid A; Phosphoethanolamine KDO(2)-lipid (A); Enterochelin; L-Idonate; L-Isoleucine; IMP; Indole; Myo-Inositol; Ethanolamine; Ethanesulfonate; Ethanol; Inosine; Isethionic acid; D-Fructose 6-phosphate; Formaldehyde; 1,4-alpha-D-glucan; KDO(2)-lipid IV(A); D-Lactate; Fe(III)dicitrate; L-Lactate; 1,5-Diaminopentane; Lactose; L-Leucine; KDO(2)-lipid (A); Cold adapted KDO(2)-lipid (A); Ferric 2,3-dihydroxybenzoylserine; Fe(III)hydroxamate; Fe(III)hydoxamate, unloaded; Ferrichrome; Ferrichrome minus Fe(III); Fe-enterobactin; Generic ferrioxamine-Fe-III; Lipoate; L-Lysine; L-Lyxose; D-Malate; Ferroxamine minus Fe(3); Formate; L-Malate; Maltose; 2',3'-Cyclic AMP; Maltohexaose; Maltopentaose; D-Fructose; Fructoselysine.
Boundary reactions, extracellular space, leaves the system: D-Fructuronate; Maltotriose; L-Fucose; Maltotetraose; 2',3'-Cyclic CMP; D-Mannose; D-Mannose 6-phosphate; Fumarate; Fusidic acid; D-Glucose 1-phosphate; Sn-Glycero-3-phosphocholine; 2(alpha-D-Mannosyl)-D-glycerate; Melibiose; Sn-Glycero-3-phosphoethanolamine; 2',3'-Cyclic GMP; 2',3'-Cyclic UMP; D-Methionine; L-Methionine; 2,3-diaminopropionate; L-methionine-R-sulfoxide; L-Methionine Sulfoxide; Methanol; Meso-2,6-Diaminoheptanedioate; Minocycline; 2-Dehydro-3-deoxy-D-gluconate; Myo-Inositol hexakisphosphate; 3,4-Dihydroxyphenylacetaldehyde; S-Methyl-L-methionine; Tetradecanoate (n-C14:0); Tetradecenoate (n-C14:1); 3 AMP; Tetracycline; D-Mannitol; Tyramine; 3 CMP; L-Tyrosine; Methanesulfonate; Nitrous oxide; Phosphotyrosine; Guanosine 3 phosphate; Nicotinate; UDP-N-acetyl-D-glucosamine; UDP-N-acetyl-D-galactosamine; UDPglucose; UDPgalactose; UDP-D-glucuronate; UMP; Uracil; NMN; Nitric oxide; Nitrite; Nitrate; Urea; Uridine; Novobiocin; (O16 antigen)x4 core oligosaccharide lipid A; L-Valine; 3-hydroxycinnamic acid; Xanthine; Xanthosine 5'-phosphate; Superoxide anion; Octadecanoate (n-C18:0); 3-Hydroxypropanoate; Octadecenoate (n-C18:1); Xanthosine; D-Xylose; L-Xylulose; Octanoate (n-C8:0); Ornithine; 3-(3-hydroxy-phenyl)propionate; Orotate; Phenylacetaldehyde; Phenethylamine; 3 UMP; L-Phenylalanine; Protoheme; (R)-Pantothenate; Propionate (n-C3:0); Propanal; Phenylpropanoate; Phosphonate; L-Proline; L-Prolinylglycine; Psicoselysine; 4-Aminobutanoate; O-Phospho-L-serine; Putrescine; 4-Hydroxyphenylacetaldehyde; Pyridoxamine; Pyridoxal; Pyridoxine; Pyruvate; Quinate; Alpha-D-Ribose 5-phosphate; Rifampin; 5-Dehydro-D-gluconate; D-Ribose; L-Rhamnose; D-Sorbitol; D-Serine; L-Serine; 5-Methylthio-D-ribose; Shikimate; Sulfur dioxide; Sulfite; Spermidine; Succinate; Sucrose; Sulfoacetate; L-alanine-D-glutamate; D-tartrate; L-tartrate; Taurine; L-alanine-D-glutamate-meso-2,6-diaminoheptanedioate; Thiocyanate; Thiamin; L-Threonine; L-Threonine O-3-phosphate; Thymine; L-alanine-D-glutamate-meso-2,6-diaminoheptanedioate-D-alanine; Thymidine; Trimethylamine; Trimethylamine N-oxide; Trehalose; L-Tryptophan; Thiosulfate; L-alanine-L-glutamate; Acetate; Acetoacetate; Acetaldehyde; N-Acetyl-D-galactosamine; N-Acetyl-D-galactosamine 1-phosphate; N-Acetyl-D-glucosamine; N-Acetyl-D-glucosamine 1-phosphate; N-Acetyl-D-mannosamine; N-Acetylmuramate; N-Acetylneuraminate; 4-Amino-4-deoxy-L-arabinose modified core oligosaccharide lipid A; O-Acetyl-L-serine; Adenine; Adenosine; Adenosylcobalamin; Silver; Agmatine; 2-Oxoglutarate; Beta-Alanine; D-Alanine; L-Alanine; D-Alanyl-D-alanine; Penicillin G.
Boundary reactions, extracellular space, leaves the system: Phenylacetic acid; 4-Hydroxyphenylacetate; 4-Aminobenzoate; Cis-Aconitate; Ferrioxamine-B; Tricarballylate; Trithionate; 4-Hydroxy-L-threonine; Salicin; Ferrioxamine-E-fe; Ferrioxamine-E; 2-3-dihydroxybenzoylserine trimer-Fe-III; Phosphoenolpyruvate; 2-3-dihydroxybenzoylserine trimer; Tetrathionate; Salmochelin-S4; Deoxyribose; Ferrioxamine-B-fe; Salmochelin-S4-Fe-III; D-Glycerate 2-phosphate; D-Tagatose; Oxaloacetate; Salmochelin-S2-Fe-III; Formamide; L Cystine; Membrane LPS mixture; Salmochelin-SX; 2-Aminoethylphosphonate; Isocitrate; O-antigen-x20-core-oligosaccharide-lipid-A; Undecaprenyl diphosphate galactose-rhamnose-mannose-abequose-acetyl; Residual-atoms-of-reaction-DMBZIDSYN; L-gulonate; Ferrioxamine-G; Salmochelin-S2; N Ribosylnicotinamide; D Galactosamine; Aminoimidazole-riboside; 1-deoxy-D-xylulose; 3-Phospho-D-glycerate; Diacetyl C4H6O2; Raffinose; Cellobiose; R R 2 3 Butanediol C4H10O2; Undecaprenyl diphosphate galactose-rhamnose-mannose-abequose; 1,3-Propanediol; Ribitol; Benzoate; Ferrioxamine-G-fe; D-Arabitol; Iron; KO-KDO-LIPID A; 3 Hydroxyphenylacetic acid; O6 antigen x4 core oligosaccharide lipid A; 3 Nitrotyramine; 6 Aminopenicillanic acid; 4 Hydroxyphenylacetic acid; D Arabinose.
Boundary reactions, extracellular space, both ways: Calcium; Cob(I)alamin; Chloride; CO2; D-Glucose; Co2+; Copper; H+; H2O; Fe2+; Iron (Fe3+); Potassium; Magnesium; Manganese; Tungstate; Molybdate; Sodium; Ammonium; Nickel; O2; Zinc; Phosphate; Selenate; Selenite; Sulfate.
Boundary reactions, extracellular space, closed by default: Chitobiose.